Fixation carbon pathway, photorespiration and carbohydrate synthesis
A genome-scale metabolic model of potato late blight suggests a photosynthesis suppression mechanism. Kelly Botero, et al. BMC Genomics. 2018;19(Suppl 8):863. PMC6288859, F3

Metabolic flux distribution patterns of the fixation carbon pathway and some reactions associated with photorespiration and carbohydrate synthesis. a Metabolic flux distribution patterns for 0 dpi; b metabolic flux distribution patterns for 1 dpi; and c metabolic flux distribution patterns for 3 dpi

Automatic matches of the figure's words to Homo sapiens gene names (unchecked): FOXD3
